Reaction: 1-tetradecanoyl-sn-glycerol 3-phosphate (MNXM1371573) + tetradecanoate (MNXM314) = 1,2-ditetradecanoyl-sn-glycerol 3-phosphate (MNXM737416) + H2O (WATER)
Not balanced or not checked.
Compounds:
- 1-tetradecanoyl-sn-glycerol 3-phosphate (MNXM1371573; chebi:72683), C17H33O7P, charge -2, SMILES CCCCCCCCCCCCCC(=O)OC[C@@H](O)COP(=O)([O-])[O-]
- tetradecanoate (MNXM314; chebi:30807), C14H27O2, charge -1, SMILES CCCCCCCCCCCCCC(=O)[O-]
- 1,2-ditetradecanoyl-sn-glycerol 3-phosphate (MNXM737416; seedM:cpd15522)
- H2O (WATER; mnx:WATER), H2O, charge 0, SMILES [H]O[H]

The same reaction in each source database:
- ModelSEED: H2O + 1,2-ditetradecanoyl-sn-glycerol 3-phosphate = 2 H+ + Myristic acid + 1-tetradecanoyl-sn-glycerol 3-phosphate

Names: Phospholipase A2 (phosphatidate, n-C14:0) (periplasm); PLIPA2A140pp; Phospholipase A2 (phosphatidate, n-C14:0); phospholipase A2
EC numbers: 3.1.1.4 (phospholipase A2)
Source identifiers: ModelSEED rxn09145
MetaNetX MNXR135961
